Category: Multiple myeloma
Organism: Homo sapiens
Source: CPAD, cancer

Members (13):
1. CAMP, DEPTOR, DLC1, EPHA4, IQGAP1, IRF4, PCDH10, SPRY2, TRIM13, USO1, WWOX, ZFP82, ZNF331